MNXR206695: reaction in the MetaNetX namespace

Reaction: 6(R)-hydroxy-tetradeca-2E,4E,8Z-trienoate + H2O2 = 6(R)-hydroxy-tetradeca-4E,8Z-dienoate + O2
Mass and charge balanced.
Compounds:
- 6(R)-hydroxy-tetradeca-2E,4E,8Z-trienoate (MNXM1560375; vmhM:CE5311), C14H21O3, charge -1, SMILES CCCCC/C=C\CC(O)/C=C/C=C/C(=O)[O-]
- H2O2 (MNXM732620; chebi:16240), H2O2, charge 0, SMILES [H]OO[H]
- 6(R)-hydroxy-tetradeca-4E,8Z-dienoate (MNXM1560377; vmhM:CE5313), C14H23O3, charge -1, SMILES CCCCC/C=C\CC(O)/C=C/CCC(=O)[O-]
- O2 (MNXM735438; chebi:15379), O2, charge 0, SMILES O=O

The same reaction in each source database:
- VMH RE3389M: O2 + 6(R)-hydroxy-tetradeca-4E,8Z-dienoate => Hydrogen peroxide + 6(R)-hydroxy-tetradeca-2E,4E,8Z-trienoate
